Molecular mechanisms of ferroptosis
Natural products reshape osteosarcoma cell fate: promoting cell death. Binghan Yan, et al. Front Pharmacol. 2026 Jun 18;17(NA). PMC13323253, F3

(A) Molecular mechanisms of ferroptosis. Ferroptosis arises from the interplay of toxic effects caused by intracellular free iron accumulation, decreased glutathione levels, and lipid peroxidation damage to bio membranes. Cells can resist this process through multiple defense systems, including the SystemXc−-dependent glutathione synthesis and GPX4 antioxidant pathway, the FSP1-mediated NADPH-CoQ10 reduction system axis, the GCH1/DHFR/BH4 axis, and the DHODH/CoQ10 axis. These protective mechanisms collaboratively regulate cellular redox balance, effectively preventing iron-dependent cell death. (B) Ferroptosis in osteosarcoma. Ferroptosis-related factors control lipid peroxidation levels in osteosarcoma cells by regulating iron metabolism, ferroptosis-related axes, and key ferroptosis protein expression, thereby modulating ferroptosis

Possible Homo sapiens genes, matched automatically to the figure's text: SLC7A11, SLC3A2, TF, GPX4, LPCAT3, GCH1, DHFR, STAT3, RAB14, ZEB1, RBM15, KEAP1, JAK2, FANCD2, SLC38A5, KDM4A
